Cloprostenol
Sus scrofa, Comparative Toxicogenomics Database, MeSH D003008

Cloprostenol results in decreased expression of mRNA:
- LDLR, LHCGR, STAR (PMID 15713365)

Cloprostenol results in increased expression of mRNA:
- HSD3B1, NR0B1 (PMID 15713365)

Cloprostenol results in decreased expression of protein:
- LHCGR, STAR (PMID 15713365)
